cyclohexylamine oxidase
EC 1.4.3.12
Class: Oxidoreductases > Acting on the CH-NH2 group of donors > With oxygen as acceptor
Systematic name: cyclohexylamine:oxygen oxidoreductase (deaminating)

Reaction:
cyclohexylamine + O2 + H2O = cyclohexanone + NH3 + H2O2

Reactions in KEGG:
Cyclohexylamine + Oxygen + H2O <=> Cyclohexanone + Hydrogen peroxide + Ammonia (R02233)

Substrates:
cyclohexylamine; O2; H2O

Products:
cyclohexanone; NH3; H2O2

Pathways:
Caprolactam degradation (map00930)
Microbial metabolism in diverse environments (map01120)

Comment:
A flavoprotein (FAD). Some other cyclic amines can act instead of cyclohexylamine, but not simple aliphatic and aromatic amides.

History:
EC 1.4.3.12 created 1978

References:
Tokieda T et al. Purification and some properties of cyclohexylamine oxidase from a Pseudomonas sp. J Biochem (Tokyo) 81:851-8 (1977) PMID:18451
